FDX1: innate immunity interactions
Curated in InnateDB. Organism: Homo sapiens.

- FDX1 interacts with POLR2F (transcriptional regulation; FDX1 dna). chromatin immunoprecipitation assay, lymphocyte, Burkitt lymphoma cell line, PMID 23994473